Furaldehyde (part 4 of 9)
Homo sapiens, Comparative Toxicogenomics Database, MeSH D005662

- [Sodium Chloride co-treated with Furaldehyde] results in decreased expression of and affects the localization of GNG12 protein (PMID 38598786)
- [pyrogallol 1,3-dimethyl ether co-treated with Furaldehyde] results in decreased expression of and affects the localization of GOLGA2 protein (PMID 38598786)
- [Sodium Chloride co-treated with Furaldehyde] results in increased expression of GOT1 protein (PMID 38598786)
- [Sodium Chloride co-treated with Furaldehyde] results in increased expression of and affects the localization of GOT2 protein (PMID 38598786)
- [Furaldehyde co-treated with pyrogallol 1,3-dimethyl ether] results in increased expression of GPD2 protein (PMID 38598786)
- [pyrogallol 1,3-dimethyl ether co-treated with Furaldehyde] results in increased expression of and affects the localization of GPI protein (PMID 38598786)
- [Sodium Chloride co-treated with Furaldehyde] results in increased expression of and affects the localization of GPI protein (PMID 38598786)
- [Sodium Chloride co-treated with Furaldehyde] results in increased expression of GPI protein (PMID 38598786)
- [Sodium Chloride co-treated with Furaldehyde] results in decreased expression of and affects the localization of GRB2 protein (PMID 38598786)
- [Sodium Chloride co-treated with Furaldehyde] results in increased expression of GRB2 protein (PMID 38598786)
- [Sodium Chloride co-treated with Furaldehyde] results in decreased expression of and affects the localization of GSDME protein (PMID 38598786)
- [Sodium Chloride co-treated with Furaldehyde] results in increased expression of and affects the localization of GSN protein (PMID 38598786)
- [Sodium Chloride co-treated with Furaldehyde] results in increased expression of GSN protein (PMID 38598786)
- [Sodium Chloride co-treated with Furaldehyde] results in decreased expression of and affects the localization of GSR protein (PMID 38598786)
- [Sodium Chloride co-treated with Furaldehyde] results in increased expression of and affects the localization of GSTP1 protein (PMID 38598786)
- [pyrogallol 1,3-dimethyl ether co-treated with Furaldehyde] results in increased expression of and affects the localization of H1-0 protein (PMID 38598786)
- [Sodium Chloride co-treated with Furaldehyde] results in increased expression of H1-0 protein (PMID 38598786)
- [Sodium Chloride co-treated with Furaldehyde] results in decreased expression of and affects the localization of H1-4 protein (PMID 38598786)
- [Sodium Chloride co-treated with Furaldehyde] results in increased expression of H1-4 protein (PMID 38598786)
- [pyrogallol 1,3-dimethyl ether co-treated with Furaldehyde] results in increased expression of and affects the localization of H1-5 protein (PMID 38598786)
- [Sodium Chloride co-treated with Furaldehyde] results in increased expression of and affects the localization of H1-5 protein (PMID 38598786)
- [Sodium Chloride co-treated with Furaldehyde] results in increased expression of H1-5 protein (PMID 38598786)
- [Sodium Chloride co-treated with Furaldehyde] results in decreased expression of and affects the localization of H2AZ1 protein (PMID 38598786)
- [Sodium Chloride co-treated with Furaldehyde] results in increased expression of H2BK1 protein (PMID 38598786)
- [Sodium Chloride co-treated with Furaldehyde] results in increased expression of and affects the localization of H3-7 protein (PMID 38598786)
- [Furaldehyde co-treated with pyrogallol 1,3-dimethyl ether] results in decreased expression of HADH protein (PMID 38598786)
- [pyrogallol 1,3-dimethyl ether co-treated with Furaldehyde] results in decreased expression of and affects the localization of HADHA protein (PMID 38598786)
- [Sodium Chloride co-treated with Furaldehyde] results in decreased expression of HADHA protein (PMID 38598786)
- [Sodium Chloride co-treated with Furaldehyde] results in increased expression of and affects the localization of HADHA protein (PMID 38598786)
- [Furaldehyde co-treated with pyrogallol 1,3-dimethyl ether] results in increased expression of HADHB protein (PMID 38598786)
- [Sodium Chloride co-treated with Furaldehyde] results in increased expression of and affects the localization of HADHB protein (PMID 38598786)
- [Furaldehyde co-treated with pyrogallol 1,3-dimethyl ether] results in decreased expression of HARS1 protein (PMID 38598786)
- [pyrogallol 1,3-dimethyl ether co-treated with Furaldehyde] results in increased expression of and affects the localization of HARS1 protein (PMID 38598786)
- [Sodium Chloride co-treated with Furaldehyde] results in decreased expression of and affects the localization of HDGF protein (PMID 38598786)
- [Sodium Chloride co-treated with Furaldehyde] results in increased expression of HDGF protein (PMID 38598786)
- [Furaldehyde co-treated with pyrogallol 1,3-dimethyl ether] results in decreased expression of HDLBP protein (PMID 38598786)
- [Sodium Chloride co-treated with Furaldehyde] results in decreased expression of HDLBP protein (PMID 38598786)
- [Sodium Chloride co-treated with Furaldehyde] results in increased expression of and affects the localization of HEBP2 protein (PMID 38598786)
- [Sodium Chloride co-treated with Furaldehyde] results in increased expression of HEBP2 protein (PMID 38598786)
- [Sodium Chloride co-treated with Furaldehyde] results in decreased expression of HECTD1 protein (PMID 38598786)
- [Sodium Chloride co-treated with Furaldehyde] results in increased expression of and affects the localization of HECTD1 protein (PMID 38598786)
- [Sodium Chloride co-treated with Furaldehyde] results in increased expression of and affects the localization of HEXB protein (PMID 38598786)
- [Sodium Chloride co-treated with Furaldehyde] results in decreased expression of and affects the localization of HGS protein (PMID 38598786)
- [pyrogallol 1,3-dimethyl ether co-treated with Furaldehyde] results in increased expression of and affects the localization of HINT1 protein (PMID 38598786)
- [Sodium Chloride co-treated with Furaldehyde] results in increased expression of and affects the localization of HIP1R protein (PMID 38598786)
- [Furaldehyde co-treated with pyrogallol 1,3-dimethyl ether] results in decreased expression of HK1 protein (PMID 38598786)
- [pyrogallol 1,3-dimethyl ether co-treated with Furaldehyde] results in increased expression of and affects the localization of HK1 protein (PMID 38598786)
- [Sodium Chloride co-treated with Furaldehyde] results in decreased expression of HK1 protein (PMID 38598786)
- [Sodium Chloride co-treated with Furaldehyde] results in increased expression of and affects the localization of HK1 protein (PMID 38598786)
- [Sodium Chloride co-treated with Furaldehyde] results in decreased expression of and affects the localization of HLA-H protein (PMID 38598786)
- [Sodium Chloride co-treated with Furaldehyde] results in decreased expression of and affects the localization of HMGA1 protein (PMID 38598786)
- [Sodium Chloride co-treated with Furaldehyde] results in increased expression of HMGA1 protein (PMID 38598786)
- [Furaldehyde co-treated with pyrogallol 1,3-dimethyl ether] results in increased expression of HMGA2 protein (PMID 38598786)
- [Sodium Chloride co-treated with Furaldehyde] results in decreased expression of and affects the localization of HMGA2 protein (PMID 38598786)
- [Sodium Chloride co-treated with Furaldehyde] results in increased expression of HMGA2 protein (PMID 38598786)
- [pyrogallol 1,3-dimethyl ether co-treated with Furaldehyde] results in increased expression of and affects the localization of HMGB1 protein (PMID 38598786)
- [Sodium Chloride co-treated with Furaldehyde] results in increased expression of HMGB1 protein (PMID 38598786)
- [Sodium Chloride co-treated with Furaldehyde] results in increased expression of HMGCS1 protein (PMID 38598786)
- [Sodium Chloride co-treated with Furaldehyde] results in decreased expression of and affects the localization of HNRNPA1L2 protein (PMID 38598786)
- [Sodium Chloride co-treated with Furaldehyde] results in increased expression of HNRNPA1L2 protein (PMID 38598786)
- [pyrogallol 1,3-dimethyl ether co-treated with Furaldehyde] results in increased expression of and affects the localization of HNRNPA2B1 protein (PMID 38598786)
- [Sodium Chloride co-treated with Furaldehyde] results in decreased expression of and affects the localization of HNRNPA2B1 protein (PMID 38598786)
- [Sodium Chloride co-treated with Furaldehyde] results in increased expression of HNRNPA2B1 protein (PMID 38598786)
- [Sodium Chloride co-treated with Furaldehyde] results in decreased expression of and affects the localization of HNRNPA3 protein (PMID 38598786)
- [pyrogallol 1,3-dimethyl ether co-treated with Furaldehyde] results in increased expression of and affects the localization of HNRNPC protein (PMID 38598786)
- [Sodium Chloride co-treated with Furaldehyde] results in decreased expression of and affects the localization of HNRNPC protein (PMID 38598786)
- [Sodium Chloride co-treated with Furaldehyde] results in increased expression of HNRNPC protein (PMID 38598786)
- [Sodium Chloride co-treated with Furaldehyde] results in decreased expression of and affects the localization of HNRNPD protein (PMID 38598786)
- [Sodium Chloride co-treated with Furaldehyde] results in decreased expression of HNRNPF protein (PMID 38598786)
- [Sodium Chloride co-treated with Furaldehyde] results in decreased expression of and affects the localization of HNRNPH3 protein (PMID 38598786)
- [Sodium Chloride co-treated with Furaldehyde] results in decreased expression of and affects the localization of HNRNPK protein (PMID 38598786)
- [Sodium Chloride co-treated with Furaldehyde] results in increased expression of HNRNPK protein (PMID 38598786)
- [pyrogallol 1,3-dimethyl ether co-treated with Furaldehyde] results in increased expression of and affects the localization of HNRNPL protein (PMID 38598786)
- [Sodium Chloride co-treated with Furaldehyde] results in increased expression of and affects the localization of HNRNPL protein (PMID 38598786)
- [pyrogallol 1,3-dimethyl ether co-treated with Furaldehyde] results in increased expression of and affects the localization of HNRNPM protein (PMID 38598786)
- [Sodium Chloride co-treated with Furaldehyde] results in decreased expression of HNRNPM protein (PMID 38598786)
- [Sodium Chloride co-treated with Furaldehyde] results in increased expression of and affects the localization of HNRNPM protein (PMID 38598786)
- [pyrogallol 1,3-dimethyl ether co-treated with Furaldehyde] results in increased expression of and affects the localization of HNRNPR protein (PMID 38598786)
- [Sodium Chloride co-treated with Furaldehyde] results in decreased expression of and affects the localization of HNRNPR protein (PMID 38598786)
- [pyrogallol 1,3-dimethyl ether co-treated with Furaldehyde] results in increased expression of and affects the localization of HNRNPU protein (PMID 38598786)
- [Sodium Chloride co-treated with Furaldehyde] results in decreased expression of and affects the localization of HNRNPUL1 protein (PMID 38598786)
- [Sodium Chloride co-treated with Furaldehyde] results in decreased expression of and affects the localization of HNRNPUL2 protein (PMID 38598786)
- [Furaldehyde co-treated with pyrogallol 1,3-dimethyl ether] results in decreased expression of HP1BP3 protein (PMID 38598786)
- [Sodium Chloride co-treated with Furaldehyde] results in decreased expression of HP1BP3 protein (PMID 38598786)
- [Sodium Chloride co-treated with Furaldehyde] results in increased expression of and affects the localization of HP1BP3 protein (PMID 38598786)
- [pyrogallol 1,3-dimethyl ether co-treated with Furaldehyde] results in increased expression of and affects the localization of HSD17B10 protein (PMID 38598786)
- [Sodium Chloride co-treated with Furaldehyde] results in increased expression of and affects the localization of HSD17B10 protein (PMID 38598786)
- [Furaldehyde co-treated with pyrogallol 1,3-dimethyl ether] results in decreased expression of HSD17B12 protein (PMID 38598786)
- [Sodium Chloride co-treated with Furaldehyde] results in decreased expression of HSD17B12 protein (PMID 38598786)
- [pyrogallol 1,3-dimethyl ether co-treated with Furaldehyde] results in increased expression of and affects the localization of HSP90AA1 protein (PMID 38598786)
- [Sodium Chloride co-treated with Furaldehyde] results in increased expression of and affects the localization of HSP90AA1 protein (PMID 38598786)
- [pyrogallol 1,3-dimethyl ether co-treated with Furaldehyde] results in decreased expression of and affects the localization of HSP90AB4P protein (PMID 38598786)
- [Sodium Chloride co-treated with Furaldehyde] results in increased expression of and affects the localization of HSP90B1 protein (PMID 38598786)
- [Furaldehyde co-treated with pyrogallol 1,3-dimethyl ether] results in decreased expression of HSPA1A protein (PMID 38598786)
- [pyrogallol 1,3-dimethyl ether co-treated with Furaldehyde] results in increased expression of and affects the localization of HSPA1A protein (PMID 38598786)
- [Sodium Chloride co-treated with Furaldehyde] results in increased expression of and affects the localization of HSPA1A protein (PMID 38598786)
- [Sodium Chloride co-treated with Furaldehyde] results in increased expression of HSPA1A protein (PMID 38598786)
- [Sodium Chloride co-treated with Furaldehyde] results in increased expression of and affects the localization of HSPA4 protein (PMID 38598786)
- [Sodium Chloride co-treated with Furaldehyde] results in increased expression of and affects the localization of HSPA4L protein (PMID 38598786)
- [pyrogallol 1,3-dimethyl ether co-treated with Furaldehyde] results in increased expression of and affects the localization of HSPA5 protein (PMID 38598786)
- [Sodium Chloride co-treated with Furaldehyde] results in increased expression of and affects the localization of HSPA5 protein (PMID 38598786)
- [Sodium Chloride co-treated with Furaldehyde] results in increased expression of HSPA5 protein (PMID 38598786)
- [pyrogallol 1,3-dimethyl ether co-treated with Furaldehyde] results in increased expression of and affects the localization of HSPA8 protein (PMID 38598786)
- [Sodium Chloride co-treated with Furaldehyde] results in increased expression of and affects the localization of HSPA8 protein (PMID 38598786)
- [Sodium Chloride co-treated with Furaldehyde] results in increased expression of HSPA8 protein (PMID 38598786)
- [Sodium Chloride co-treated with Furaldehyde] results in increased expression of and affects the localization of HSPA9 protein (PMID 38598786)
- [pyrogallol 1,3-dimethyl ether co-treated with Furaldehyde] results in increased expression of and affects the localization of HSPD1 protein (PMID 38598786)
- [Sodium Chloride co-treated with Furaldehyde] results in increased expression of and affects the localization of HSPD1 protein (PMID 38598786)
- [Furaldehyde co-treated with pyrogallol 1,3-dimethyl ether] results in decreased expression of HSPH1 protein (PMID 38598786)
- [Sodium Chloride co-treated with Furaldehyde] results in increased expression of and affects the localization of HSPH1 protein (PMID 38598786)
- [Furaldehyde co-treated with pyrogallol 1,3-dimethyl ether] results in decreased expression of HUWE1 protein (PMID 38598786)
- [Sodium Chloride co-treated with Furaldehyde] results in decreased expression of HUWE1 protein (PMID 38598786)
- [Sodium Chloride co-treated with Furaldehyde] results in increased expression of and affects the localization of HUWE1 protein (PMID 38598786)
- [Sodium Chloride co-treated with Furaldehyde] results in decreased expression of IARS1 protein (PMID 38598786)
- [Sodium Chloride co-treated with Furaldehyde] results in increased expression of and affects the localization of IARS1 protein (PMID 38598786)
- [Sodium Chloride co-treated with Furaldehyde] results in decreased expression of IARS2 protein (PMID 38598786)
- [pyrogallol 1,3-dimethyl ether co-treated with Furaldehyde] results in decreased expression of and affects the localization of IDE protein (PMID 38598786)
- [pyrogallol 1,3-dimethyl ether co-treated with Furaldehyde] results in increased expression of and affects the localization of IDH1 protein (PMID 38598786)
- [Sodium Chloride co-treated with Furaldehyde] results in increased expression of and affects the localization of IDH1 protein (PMID 38598786)
- [Sodium Chloride co-treated with Furaldehyde] results in increased expression of IDH1 protein (PMID 38598786)
- [Sodium Chloride co-treated with Furaldehyde] results in increased expression of and affects the localization of IDH2 protein (PMID 38598786)
- [pyrogallol 1,3-dimethyl ether co-treated with Furaldehyde] results in decreased expression of and affects the localization of IDH3A protein (PMID 38598786)
- [Sodium Chloride co-treated with Furaldehyde] results in decreased expression of IDH3A protein (PMID 38598786)
- [Sodium Chloride co-treated with Furaldehyde] results in increased expression of and affects the localization of IDH3A protein (PMID 38598786)
- [pyrogallol 1,3-dimethyl ether co-treated with Furaldehyde] results in decreased expression of and affects the localization of IFIT1 protein (PMID 38598786)
- [Sodium Chloride co-treated with Furaldehyde] results in increased expression of and affects the localization of IFIT1 protein (PMID 38598786)
- [Furaldehyde co-treated with pyrogallol 1,3-dimethyl ether] results in decreased expression of IGF2BP2 protein (PMID 38598786)
- [Sodium Chloride co-treated with Furaldehyde] results in decreased expression of IGF2BP2 protein (PMID 38598786)
- [Sodium Chloride co-treated with Furaldehyde] results in decreased expression of IGF2BP3 protein (PMID 38598786)
- [Sodium Chloride co-treated with Furaldehyde] results in increased expression of and affects the localization of IL18 protein (PMID 38598786)
- [Sodium Chloride co-treated with Furaldehyde] results in increased expression of IL18 protein (PMID 38598786)
- [pyrogallol 1,3-dimethyl ether co-treated with Furaldehyde] results in decreased expression of and affects the localization of IL1RN protein (PMID 38598786)
- [Sodium Chloride co-treated with Furaldehyde] results in increased expression of and affects the localization of IL1RN protein (PMID 38598786)
- [Sodium Chloride co-treated with Furaldehyde] results in increased expression of ILF2 protein (PMID 38598786)
- [Furaldehyde co-treated with pyrogallol 1,3-dimethyl ether] results in decreased expression of ILF3 protein (PMID 38598786)
- [pyrogallol 1,3-dimethyl ether co-treated with Furaldehyde] results in increased expression of and affects the localization of ILF3 protein (PMID 38598786)
- [Sodium Chloride co-treated with Furaldehyde] results in decreased expression of and affects the localization of ILF3 protein (PMID 38598786)
- [Sodium Chloride co-treated with Furaldehyde] results in increased expression of and affects the localization of IPO5 protein (PMID 38598786)
- [Furaldehyde co-treated with pyrogallol 1,3-dimethyl ether] results in decreased expression of IPO7 protein (PMID 38598786)
- [Sodium Chloride co-treated with Furaldehyde] results in decreased expression of IPO7 protein (PMID 38598786)
- [Sodium Chloride co-treated with Furaldehyde] results in increased expression of and affects the localization of IPO7 protein (PMID 38598786)
- [Furaldehyde co-treated with pyrogallol 1,3-dimethyl ether] results in decreased expression of IQGAP1 protein (PMID 38598786)
- [Sodium Chloride co-treated with Furaldehyde] results in decreased expression of IQGAP1 protein (PMID 38598786)
- [Sodium Chloride co-treated with Furaldehyde] results in increased expression of and affects the localization of IQGAP1 protein (PMID 38598786)
- [Sodium Chloride co-treated with Furaldehyde] results in decreased expression of and affects the localization of IRF6 protein (PMID 38598786)
- [pyrogallol 1,3-dimethyl ether co-treated with Furaldehyde] results in decreased expression of and affects the localization of ISG15 protein (PMID 38598786)
- [Sodium Chloride co-treated with Furaldehyde] results in increased expression of and affects the localization of ISG15 protein (PMID 38598786)
- [Sodium Chloride co-treated with Furaldehyde] results in increased expression of ISG15 protein (PMID 38598786)
- [Furaldehyde co-treated with pyrogallol 1,3-dimethyl ether] results in increased expression of ITGA2 protein (PMID 38598786)
- [Sodium Chloride co-treated with Furaldehyde] results in decreased expression of and affects the localization of ITGA2 protein (PMID 38598786)
- [Sodium Chloride co-treated with Furaldehyde] results in increased expression of ITGA2 protein (PMID 38598786)
- [Sodium Chloride co-treated with Furaldehyde] results in decreased expression of and affects the localization of ITGA3 protein (PMID 38598786)
- [Furaldehyde co-treated with pyrogallol 1,3-dimethyl ether] results in increased expression of ITGA5 protein (PMID 38598786)
- [Sodium Chloride co-treated with Furaldehyde] results in decreased expression of and affects the localization of ITGA5 protein (PMID 38598786)
- [Furaldehyde co-treated with pyrogallol 1,3-dimethyl ether] results in increased expression of ITGA6 protein (PMID 38598786)
- [Sodium Chloride co-treated with Furaldehyde] results in decreased expression of and affects the localization of ITGA6 protein (PMID 38598786)
- [Sodium Chloride co-treated with Furaldehyde] results in decreased expression of and affects the localization of ITGAV protein (PMID 38598786)
- [pyrogallol 1,3-dimethyl ether co-treated with Furaldehyde] results in increased expression of and affects the localization of ITGB1 protein (PMID 38598786)
- [Sodium Chloride co-treated with Furaldehyde] results in decreased expression of and affects the localization of ITGB1 protein (PMID 38598786)
- [Sodium Chloride co-treated with Furaldehyde] results in increased expression of ITGB1 protein (PMID 38598786)
- [Sodium Chloride co-treated with Furaldehyde] results in decreased expression of and affects the localization of ITGB4 protein (PMID 38598786)
- [Sodium Chloride co-treated with Furaldehyde] results in decreased expression of and affects the localization of ITGB6 protein (PMID 38598786)
- [pyrogallol 1,3-dimethyl ether co-treated with Furaldehyde] results in decreased expression of and affects the localization of ITPR3 protein (PMID 38598786)
- [Sodium Chloride co-treated with Furaldehyde] results in decreased expression of ITPR3 protein (PMID 38598786)
- [Sodium Chloride co-treated with Furaldehyde] results in increased expression of and affects the localization of ITPR3 protein (PMID 38598786)
- [pyrogallol 1,3-dimethyl ether co-treated with Furaldehyde] results in decreased expression of and affects the localization of ITPRID2 protein (PMID 38598786)
- [Sodium Chloride co-treated with Furaldehyde] results in increased expression of and affects the localization of ITPRID2 protein (PMID 38598786)
- [pyrogallol 1,3-dimethyl ether co-treated with Furaldehyde] results in decreased expression of and affects the localization of IVL protein (PMID 38598786)
- [Sodium Chloride co-treated with Furaldehyde] results in decreased expression of and affects the localization of IVL protein (PMID 38598786)
- [Sodium Chloride co-treated with Furaldehyde] results in increased expression of IVL protein (PMID 38598786)
- [Sodium Chloride co-treated with Furaldehyde] results in decreased expression of and affects the localization of JPT1 protein (PMID 38598786)
- [Sodium Chloride co-treated with Furaldehyde] results in decreased expression of and affects the localization of JPT2 protein (PMID 38598786)
- [pyrogallol 1,3-dimethyl ether co-treated with Furaldehyde] results in decreased expression of and affects the localization of JUP protein (PMID 38598786)
- [Sodium Chloride co-treated with Furaldehyde] results in decreased expression of JUP protein (PMID 38598786)
- [pyrogallol 1,3-dimethyl ether co-treated with Furaldehyde] results in increased expression of and affects the localization of KARS1 protein (PMID 38598786)
- [Sodium Chloride co-treated with Furaldehyde] results in increased expression of and affects the localization of KARS1 protein (PMID 38598786)
- [Sodium Chloride co-treated with Furaldehyde] results in decreased expression of and affects the localization of KHSRP protein (PMID 38598786)
- [Sodium Chloride co-treated with Furaldehyde] results in increased expression of KHSRP protein (PMID 38598786)
- [Sodium Chloride co-treated with Furaldehyde] results in decreased expression of and affects the localization of KIAA1217 protein (PMID 38598786)
- [pyrogallol 1,3-dimethyl ether co-treated with Furaldehyde] results in decreased expression of and affects the localization of KIAA1671 protein (PMID 38598786)
- [Furaldehyde co-treated with pyrogallol 1,3-dimethyl ether] results in decreased expression of KIF5B protein (PMID 38598786)
- [Sodium Chloride co-treated with Furaldehyde] results in decreased expression of KIF5B protein (PMID 38598786)
- [pyrogallol 1,3-dimethyl ether co-treated with Furaldehyde] results in decreased expression of and affects the localization of KLC3 protein (PMID 38598786)
- [Sodium Chloride co-treated with Furaldehyde] results in decreased expression of and affects the localization of KLC3 protein (PMID 38598786)
- [Sodium Chloride co-treated with Furaldehyde] results in decreased expression of KPNB1 protein (PMID 38598786)
- [Sodium Chloride co-treated with Furaldehyde] results in increased expression of and affects the localization of KPNB1 protein (PMID 38598786)
- [Sodium Chloride co-treated with Furaldehyde] results in decreased expression of and affects the localization of KRAS protein (PMID 38598786)
- [pyrogallol 1,3-dimethyl ether co-treated with Furaldehyde] results in decreased expression of and affects the localization of KRT1 protein (PMID 38598786)
- [Sodium Chloride co-treated with Furaldehyde] results in increased expression of and affects the localization of KRT1 protein (PMID 38598786)
- [Sodium Chloride co-treated with Furaldehyde] results in increased expression of KRT1 protein (PMID 38598786)
- [pyrogallol 1,3-dimethyl ether co-treated with Furaldehyde] results in decreased expression of and affects the localization of KRT10 protein (PMID 38598786)
- [Sodium Chloride co-treated with Furaldehyde] results in increased expression of and affects the localization of KRT10 protein (PMID 38598786)
- [Sodium Chloride co-treated with Furaldehyde] results in increased expression of KRT10 protein (PMID 38598786)
- [Sodium Chloride co-treated with Furaldehyde] results in increased expression of and affects the localization of KRT13 protein (PMID 38598786)
- [Sodium Chloride co-treated with Furaldehyde] results in increased expression of and affects the localization of KRT14 protein (PMID 38598786)
- [Sodium Chloride co-treated with Furaldehyde] results in increased expression of and affects the localization of KRT15 protein (PMID 38598786)
- [Sodium Chloride co-treated with Furaldehyde] results in increased expression of and affects the localization of KRT16 protein (PMID 38598786)
- [Sodium Chloride co-treated with Furaldehyde] results in increased expression of and affects the localization of KRT17 protein (PMID 38598786)
- [pyrogallol 1,3-dimethyl ether co-treated with Furaldehyde] results in increased expression of and affects the localization of KRT18 protein (PMID 38598786)
